CIITA (Homo sapiens): relations recorded in Comparative Toxicogenomics Database
This database curates links between chemicals and genes. Its gene-to-gene pairs are inferred by rule, often only because both genes are linked to the same chemical, so the cited papers may not show a direct effect.

CIITA controls expression of HLA-DRA [PMID 18829986].
CIITA has its expression controlled by IFNG.
CIITA is affected by 5-aza-2'-deoxycytidine [PMID 16650406]; 5-azacytidine [PMID 18829986, 20823114]; 9-cis-retinoic acid [PMID 17229644]; Aflatoxin B2 alpha [PMID 30157460]; Arsenic [PMID 24525453, 25304211]; Arsenic Trioxide [PMID 20458559]; Nor-9-carboxy-delta9-THC [PMID 30521419]; S-(1,2-dichlorovinyl)-L-cysteine [PMID 35811015]; Verapamil [PMID 25811541]; Zinc deficiency [PMID 16979875]; aflatoxin B1 [PMID 27153756, 30157460]; all-trans-retinoic acid [PMID 17229644]; benzo[a]pyrene [PMID 27901495]; butanal [PMID 26079696]; dimethyl fumarate [PMID 30021835]; lipopolysaccharide [PMID 35811015]; melphalan [PMID 22363485]; methyl methanesulfonate [PMID 23649840]; nevirapine [PMID 26626330]; nickel atom [PMID 24768652, 25583101]; perfluorononanoic acid [PMID 25812627]; perfluorooctane-1-sulfonic acid [PMID 25812627]; perfluorooctanoic acid [PMID 25812627]; ritonavir [PMID 26626330]; simvastatin [PMID 11219190].
CIITA is affected by sodium arsenite [PMID 28589171, 32844245, 34032870]; tamibarotene [PMID 17229644]; valproic acid [PMID 29154799]; zoledronic acid [PMID 24714768].